High-confidence reaction map of the TSLP signaling pathway
TSLP signaling pathway map: a platform for analysis of TSLP-mediated signaling. Jun Zhong, et al. Database (Oxford). 2014;2014:bau007. PMC3935308, F2

A high-confidence reaction map of the TSLP signaling pathway. The pathway reaction map contains 37 proteins involved in 9 molecular associations, 21 enzyme catalysis reactions and 7 translocation events. Apart from the reactions selected based on NetSlim criteria, we have also included 2 enzyme complexes namely MTORC1 and PI3-kinase complex based on the inhibitor assays that confirmed their role in TSLP signaling and our phosphoproteomics study (the nodes highlighted in green). The edges representing the relationships between nodes are explained in the legend.

Text mining of the figure suggests these Homo sapiens genes: TSLP, CRLF2, JAK1, JAK2, SRC, LYN, LCK, HCK, FES, BTK, TEC, NFKBIA, GAB2, UNK, STAT4, AKT1, NFKB2, MYC, CISH, TH
Text mining of the figure suggests these Mus musculus genes: Tslp, Crlf2, Jak1, Jak2, Src, Lyn, Lck, Fyn, Hck, Fes, Btk, Tec, Nfkbia, Gab2, Unk, Stat4, Akt1, Nfkb2, Rela, Relb, cy, Myc, Cish, Th
